Curated chemical-gene interactions, Comparative Toxicogenomics Database
Organism: Mus musculus

Effects on cell and tissue processes:
- the compound promotes the reaction [[[1-Methyl-3-isobutylxanthine co-treated with INS1 protein] affects cellular lipid metabolic process] which results in increased abundance of Lipids], in 3T3-L1 Cells (PMID 34323617)
- the compound promotes the reaction [[[Dexamethasone co-treated with 1-Methyl-3-isobutylxanthine co-treated with INS1 protein] affects cellular lipid metabolic process] which results in increased abundance of Lipids], in Skull, Bone Marrow, Stromal Cells, Cell Line (PMID 34323617)

Compound: dexamethasone 21-phosphate (MeSH C004180)
